Reaction: H+ + NADPH + O2 + 4-Aminobenzoate <-> H2O + NADP+ + CO2 + 4-Hydroxyaniline (SABIO-RK)